# Seiricardine A
KEGG compound C09722

Properties:
Formula: C15H26O2
Exact mass: 238.1933
Mol weight: 238.37

Classification:
Phytochemical compounds > Terpenoids > Sesquiterpenoids (C15) > Others

Cross-references:
CAS: 132970-76-4
PubChem: 11910
KNApSAcK: C00003185
NIKKAJI: J373.285A
